Caption: Mascareñas reported a highly regioselective Au-catalyzed intermolecular [2 + 2] cycloaddition of allenamide 441 with various alkenes 442 for the synthesis of cyclobutanes 443 (). Most critically, these authors found that when using enamides as reacting partners, both (E) and (Z) isomers of enamides 442e and 442f generated single trans-stereoisomer as shown in 443e and 443f, respectively, thereby suggesting a stepwise cationic pathway. Intermolecular nucleophilic interception of the Au-allyl cation species 444 by the alkene would form a second cationic intermediate 445. The formation of the more stabilized benzylic or N-acyl iminium cation (when using cyclic or acyclic enamides) should lead to the observed regioselectivity, while rotation around the σC-C bond would result in the loss of original alkene stereochemical information. A final allenamide nitrogen atom-assisted ring-closing process followed by elimination and regeneration of the Au complex would furnish [2 + 2] adduct 443.
Paper: Allenamides: A Powerful and Versatile Building Block in Organic Synthesis. Ting Lu, et al. Chem Rev. ;113(7):4862-4904. PMC4539064, SF116
Pathway figure: Mascareñas reported a highly regioselective Au-catalyzed intermolecular [2 + 2] cycloaddition of allenamide 441 with various alkenes 442 for the synthesis of cyclobutanes 443 ()
